MNXR162564: R hydroxy phenyl acyl CoA thioesterase Phenyl C90

Reaction: 3 Hydroxy 9 phenylnonanoic acid (MNXM1092459) + CoA (MNXM727276) = 3 Hydroxyphenylnonanoyl CoA (MNXM1092460) + H2O (WATER)
Not balanced or not checked.

The same reaction in each source database:
- BiGG RHACOAEP90 (R hydroxy phenyl acyl CoA thioesterase Phenyl C90): Coenzyme A + H+ + 3 Hydroxy 9 phenylnonanoic acid = H2O H2O + 3 Hydroxyphenylnonanoyl CoA
